Rapeseed Oil
Rattus norvegicus, Comparative Toxicogenomics Database, MeSH D000074262

Rapeseed Oil metabolite results in decreased expression of mRNA:
- Actn1, Adcy10, Adcy6, Ap1b1, Atf2, Bcl6, C3ar1, Ccnd1, Ccnd2, Ccr5, Clec4m, Cdh5, Cdkn1a, Cebpb, Cmpk2, Col5a2, Col6a6, Creb3l2, Csf1r, Cxcl9, Dock2, Efna5, Ehd3, Entpd1, Ezr, Fgf22, Flt4, Fos, Gadd45b, Gk, Gpat3, Gsn, Hck, Igfbp1, Il10ra, Il6r, Inpp5d, Insig1, Irf7, Isg15, Itga1, Itga4, Itgb2, Krt10, Lifr, Lims1, Lpin1, Lsp1, Map4k1, Mcm5, Mcm6, Msn, Msr1, Mx2, Myc, Nrp1, Nrp2, Oas3, Palm2akap2, Pde4d, Plau, Plcg2, Pld1, Pnpla6, Prex1, Prlr, Pttg1, Rac2, Rsad2, RT1-A2, RT1-Db1, RT1-N2, Sdc4, Serpinb9, Serpine1, Tlr4, Tlr7, Tnfsf10, Upp2, Vav1 (PMID 27363782)

Rapeseed Oil metabolite results in increased expression of mRNA:
- Alox15, Cul1, Dll1, Foxa3, Fxn, HBA1, Hbb-b1, Map3k4, Mvb12b, Ngfr, Nsmaf, Pde4b, Prkcd, Ralbp1, RT1-CE16, Sgk1, Socs2, Srebf1, Tkfc (PMID 27363782)

Interactions in context:
- Starch analog inhibits the reaction [Rapeseed Oil metabolite results in decreased expression of ACTN1 mRNA] (PMID 27363782)
- Starch analog inhibits the reaction [Rapeseed Oil metabolite results in decreased expression of ADCY6 mRNA] (PMID 27363782)
- Starch analog inhibits the reaction [Rapeseed Oil metabolite results in increased expression of ALOX15 mRNA] (PMID 27363782)
- Starch analog inhibits the reaction [Rapeseed Oil metabolite results in decreased expression of AP1B1 mRNA] (PMID 27363782)
- Starch analog inhibits the reaction [Rapeseed Oil metabolite results in decreased expression of CCND1 mRNA] (PMID 27363782)
- Starch analog inhibits the reaction [Rapeseed Oil metabolite results in decreased expression of CREB3L2 mRNA] (PMID 27363782)
- Starch analog inhibits the reaction [Rapeseed Oil metabolite results in decreased expression of CSF1R mRNA] (PMID 27363782)
- Starch analog inhibits the reaction [Rapeseed Oil metabolite results in decreased expression of EHD3 mRNA] (PMID 27363782)
- Starch analog inhibits the reaction [Rapeseed Oil metabolite results in decreased expression of EZR mRNA] (PMID 27363782)
- Starch analog inhibits the reaction [Rapeseed Oil metabolite results in decreased expression of GADD45B mRNA] (PMID 27363782)
- Starch analog inhibits the reaction [Rapeseed Oil metabolite results in decreased expression of IGFBP1 mRNA] (PMID 27363782)
- Starch analog inhibits the reaction [Rapeseed Oil metabolite results in decreased expression of INSIG1 mRNA] (PMID 27363782)
- Starch analog inhibits the reaction [Rapeseed Oil metabolite results in decreased expression of ITGA4 mRNA] (PMID 27363782)
- Starch analog inhibits the reaction [Rapeseed Oil metabolite results in decreased expression of LIFR mRNA] (PMID 27363782)
- Starch analog inhibits the reaction [Rapeseed Oil metabolite results in decreased expression of MAP4K1 mRNA] (PMID 27363782)
- Starch analog inhibits the reaction [Rapeseed Oil metabolite results in decreased expression of PLCG2 mRNA] (PMID 27363782)
- Starch analog inhibits the reaction [Rapeseed Oil metabolite results in increased expression of RT1-CE16 mRNA] (PMID 27363782)
- Starch analog inhibits the reaction [Rapeseed Oil metabolite results in increased expression of SGK1 mRNA] (PMID 27363782)
- Starch analog inhibits the reaction [Rapeseed Oil metabolite results in increased expression of SOCS2 mRNA] (PMID 27363782)
- Starch analog inhibits the reaction [Rapeseed Oil metabolite results in increased expression of SREBF1 mRNA] (PMID 27363782)

Effects on cell and tissue processes:
- Rapeseed Oil results in decreased membrane lipid catabolic process, in Plasma (PMID 20678771)
- Rapeseed Oil results in decreased membrane lipid catabolic process, in Liver (PMID 20678771)
